Desoxycorticosterone Acetate
Mus musculus, Comparative Toxicogenomics Database, MeSH D064791

Interactions in context:
- ALOX15 protein affects the susceptibility to [Desoxycorticosterone Acetate co-treated with Sodium Chloride, Dietary] (PMID 22467300)
- CD38 gene mutant form promotes the reaction [[Desoxycorticosterone Acetate co-treated with Sodium Chloride] affects the localization of [NPHS2 protein co-treated with CDH3 protein]] (PMID 21992601)
- CD38 gene mutant form promotes the reaction [[Desoxycorticosterone Acetate co-treated with Sodium Chloride] affects the localization of [NPHS2 protein co-treated with TJP1 protein]] (PMID 21992601)
- CXCR2 gene mutant form inhibits the reaction [[Desoxycorticosterone Acetate co-treated with Sodium Chloride] results in increased expression of CD68 mRNA] (PMID 27678262)
- [Desoxycorticosterone Acetate co-treated with Sodium Chloride] results in increased expression of CD68 mRNA (PMID 27678262)
- [Desoxycorticosterone Acetate co-treated with Sodium Chloride] affects the localization of [NPHS2 protein co-treated with CDH3 protein] (PMID 21992601)
- CXCR2 gene mutant form inhibits the reaction [[Desoxycorticosterone Acetate co-treated with Sodium Chloride] results in increased expression of CYBA mRNA] (PMID 27678262)
- CXCR2 gene mutant form inhibits the reaction [[Desoxycorticosterone Acetate co-treated with Sodium Chloride] results in increased expression of CYBB mRNA] (PMID 27678262)
- CXCR2 gene mutant form inhibits the reaction [[Desoxycorticosterone Acetate co-treated with Sodium Chloride] results in increased expression of IL1B mRNA] (PMID 27678262)
- CXCR2 gene mutant form inhibits the reaction [[Desoxycorticosterone Acetate co-treated with Sodium Chloride] results in increased expression of IL6 mRNA] (PMID 27678262)
- CXCR2 gene mutant form inhibits the reaction [[Desoxycorticosterone Acetate co-treated with Sodium Chloride] results in increased expression of NOX1 mRNA] (PMID 27678262)
- CXCR2 gene mutant form inhibits the reaction [[Desoxycorticosterone Acetate co-treated with Sodium Chloride] results in increased expression of NOX4 mRNA] (PMID 27678262)
- CXCR2 gene mutant form inhibits the reaction [[Desoxycorticosterone Acetate co-treated with Sodium Chloride] results in increased expression of TNF mRNA] (PMID 27678262)
- CXCR2 gene mutant form inhibits the reaction [[Desoxycorticosterone Acetate co-treated with Sodium Chloride] results in increased expression of VCAM1 mRNA] (PMID 27678262)
- [Desoxycorticosterone Acetate co-treated with Sodium Chloride] results in increased expression of CYBA mRNA (PMID 27678262)
- CYBB protein affects the susceptibility to [Desoxycorticosterone Acetate co-treated with Sodium Chloride, Dietary] (PMID 21368743)
- [Desoxycorticosterone Acetate co-treated with Sodium Chloride] results in increased expression of CYBB mRNA (PMID 27678262)
- [Desoxycorticosterone Acetate co-treated with Sodium Chloride] results in increased expression of DES protein (PMID 21992601)
- [Desoxycorticosterone Acetate co-treated with Sodium Chloride] results in increased expression of IL1B mRNA (PMID 27678262)
- [Desoxycorticosterone Acetate co-treated with Sodium Chloride] results in increased expression of IL6 mRNA (PMID 27678262)
- NCF1 protein affects the susceptibility to [Desoxycorticosterone Acetate co-treated with Sodium Chloride, Dietary] (PMID 21368743)
- [Desoxycorticosterone Acetate co-treated with Sodium Chloride] results in increased expression of NOX1 mRNA (PMID 27678262)
- [Desoxycorticosterone Acetate co-treated with Sodium Chloride] results in increased expression of NOX4 mRNA (PMID 27678262)
- [Desoxycorticosterone Acetate co-treated with Sodium Chloride] affects the localization of [NPHS2 protein co-treated with TJP1 protein] (PMID 21992601)
- [Desoxycorticosterone Acetate co-treated with Sodium Chloride] results in increased expression of NPHS2 protein (PMID 21992601)
- [Desoxycorticosterone Acetate co-treated with Sodium Chloride] results in increased expression of TNF mRNA (PMID 27678262)
- [Desoxycorticosterone Acetate co-treated with Sodium Chloride] results in increased expression of VCAM1 mRNA (PMID 27678262)

Effects on cell and tissue processes:
- CXCR2 gene mutant form inhibits the reaction [[Desoxycorticosterone Acetate co-treated with Sodium Chloride] results in increased positive regulation of superoxide anion generation], in Aorta (PMID 27678262)
- [Desoxycorticosterone Acetate co-treated with Sodium Chloride] results in increased positive regulation of superoxide anion generation, in Aorta (PMID 27678262)
- [Desoxycorticosterone Acetate co-treated with Sodium Chloride, Dietary] results in increased reactive oxygen species biosynthetic process, in Kidney, Mitochondria (PMID 21368743)
- Rotenone inhibits the reaction [[Desoxycorticosterone Acetate co-treated with Sodium Chloride, Dietary] results in increased reactive oxygen species biosynthetic process], in Kidney, Mitochondria (PMID 21368743)
